Reaction: CDP-choline + a 1-acyl,2-oleoyl-sn-glycerol = CMP + a 1-acyl-2-(9Z)-octadecenoyl-sn-glycero-3-phosphocholine
Not balanced or not checked.

The same reaction in each source database:
- MetaCyc: a 1-acyl,2-oleoyl-sn-glycerol + CDP-choline => a 1-acyl-2-oleoyl-sn-glycero-3-phosphocholine + CMP + H+
- ModelSEED: CDPcholine + 1-acyl-2-oleoyl-glyceride = CMP + H+ + 1-ACYL-2-OLEOYL-SN-GLYCERO-3-PHOSPHOCHOL

Names: diacylglycerol cholinephosphotransferase
EC numbers: 2.7.8.2 (diacylglycerol cholinephosphotransferase)
Source identifiers: MetaCyc RXN-19426, ModelSEED rxn47511
MetaNetX MNXR187483
